NT5C2: innate immunity interactions
Curated in InnateDB. Organism: Homo sapiens.

- ATP5O interacts with NT5C2 (physical association). two hybrid, PMID 25416956